RRAGC (Ras-related GTP binding C)
Signalling relations curated in SPIKE. Organism: Homo sapiens.

- Member of: RAG (family)
- Interacts with: RRAGA (IP) [PMID 16189514, 16713569]; NOL8 (IP) [PMID 16713569]; RRAGB (Y2H) [PMID 17145710]